OptFlux repository model iAP358: Fatty acids metabolism
Organism: an organism that the file does not name
16 reactions.

reaction | equation | compartment | EC | gene rule | PMID
c140d | 7 CoA + ATP + myristate + 7 FAD + 7 NAD(+) -> 7 acetyl-CoA + 7 H(+) + 7 FADH(2) + 7 NADH + AMP + diphosphate | cytoplasm | - | - | -
fadA | 2 acetyl-CoA <-> CoA + acetoacetyl-CoA | cytoplasm | - | - | -
fabH | acetyl-CoA + acyl-carrier protein <-> CoA + acyl-[acp] | cytoplasm | - | - | -
c181s | 8 malonyl-[acp] + 15 H(+) + acyl-[acp] + 15 NADPH -> 8 CO2 + 8 H2O + 15 NADP(+) + 8 acyl-carrier protein + octadecenoyl-[acp] | cytoplasm | - | - | -
fabD | malonyl-CoA + acyl-carrier protein <-> CoA + malonyl-[acp] | cytoplasm | - | - | -
c180s | 8 malonyl-[acp] + 16 H(+) + acyl-[acp] + 16 NADPH -> 8 CO2 + 8 H2O + 16 NADP(+) + 8 acyl-carrier protein + octadecanoyl-[acp] | cytoplasm | - | - | -
c161s | 7 malonyl-[acp] + 13 H(+) + acyl-[acp] + 13 NADPH -> 7 CO2 + 7 H2O + 13 NADP(+) + 7 acyl-carrier protein + hexadecenoyl-[acp] | cytoplasm | - | - | -
c141s | 6 malonyl-[acp] + 11 H(+) + acyl-[acp] + 11 NADPH -> 6 CO2 + 6 H2O + 11 NADP(+) + 6 acyl-carrier protein + tetradecenoyl-[acp] | cytoplasm | - | - | -
c140s | 6 malonyl-[acp] + 12 H(+) + acyl-[acp] + 12 NADPH -> 6 CO2 + myristoyl-[acp] + 6 H2O + 12 NADP(+) + 6 acyl-carrier protein | cytoplasm | - | - | -
c160s | 7 malonyl-[acp] + 14 H(+) + acyl-[acp] + 14 NADPH -> 7 CO2 + 7 H2O + 14 NADP(+) + 7 acyl-carrier protein + hexadecanoyl-[acp] | cytoplasm | - | - | -
d190s | octadecenoyl-[acp] -> 11,12-methylene-octadecanoyl-[acp] | cytoplasm | - | - | -
accA | CO2 + ATP + acetyl-CoA -> ADP + malonyl-CoA + phosphate | cytoplasm | - | - | -
accB | CO2 + ATP + acetyl-CoA -> ADP + malonyl-CoA + phosphate | cytoplasm | - | - | -
accD | CO2 + ATP + acetyl-CoA -> ADP + malonyl-CoA + phosphate | cytoplasm | - | - | -
c160d | 8 CoA + ATP + 8 FAD + 8 NAD(+) + palmitate -> 8 acetyl-CoA + 8 H(+) + 8 FADH(2) + 8 NADH + AMP + diphosphate | cytoplasm | - | - | -
c180d | 9 CoA + ATP + stearate + 9 FAD + 9 NAD(+) -> 9 acetyl-CoA + 9 H(+) + 9 FADH(2) + 9 NADH + AMP + diphosphate | cytoplasm | - | - | -